MNXR179674: R_Bc27

Reaction: Coniferyl alcohol_biomass = (E)-coniferol
Not balanced or not checked.
Compounds:
- Coniferyl alcohol_biomass (MNXM506962; seedM:cpd29759)
- (E)-coniferol (MNXM880; chebi:17745), C10H12O3, charge 0, SMILES COC1=CC(/C=C/CO)=CC=C1O

The same reaction in each source database:
- ModelSEED rxn31134 (R_Bc27): Coniferol = Coniferyl alcohol_biomass
